ectoine biosynthesis (MetaCyc pathway; reactions matched in BKMS-react)

- diaminobutyrate-pyruvate transaminase (EC 2.6.1.46); diaminobutyrate-2-oxoglutarate transaminase (EC 2.6.1.76); diaminobutyrate decarboxylase (EC 4.1.1.86): L-2,4-diaminobutanoate + 2-oxoglutarate = L-aspartate 4-semialdehyde + L-glutamate
   note: Ectoine biosynthesis reaction step1, EctB; natural substrates
   ids: KEGG R06977; MetaCyc R101-RXN; SABIO-RK 7483; BRENDA BR29484
- diaminobutyrate acetyltransferase (EC 2.3.1.178): acetyl-CoA + L-2,4-diaminobutanoate = CoA + (2S)-4-acetamido-2-aminobutanoate
   note: Ectoine biosynthesis reaction step2, EctA; natural substrates
   ids: KEGG R06978; MetaCyc R102-RXN; BRENDA BR48665
- aspartate kinase (EC 2.7.2.4) [Saccharomyces cerevisiae S288C HOM3; Escherichia coli K-12 thrA, metL, lysC; Arabidopsis thaliana AK1, AK2, AK3, AKHSDH1, AKHSDH2; Bacillus subtilis subsp. subtilis str. 168 dapG, lysC, yclM]: ATP + L-aspartate = ADP + 4-phospho-L-aspartate
   note: natural substrates
   ids: KEGG R00480; MetaCyc ASPARTATEKIN-RXN; SABIO-RK 912; BRENDA BR47827
- aspartate-semialdehyde dehydrogenase (EC 1.2.1.11) [Saccharomyces cerevisiae S288C HOM2; Escherichia coli K-12 asd; Bacillus subtilis subsp. subtilis str. 168 asd]: L-aspartate 4-semialdehyde + phosphate + NADP+ = L-4-aspartyl phosphate + NADPH + H+
   note: natural substrates
   ids: KEGG R02291; MetaCyc ASPARTATE-SEMIALDEHYDE-DEHYDROGENASE-RXN; SABIO-RK 2255; BRENDA BR36772
- ectoine synthase (EC 4.2.1.108): (2S)-4-acetamido-2-aminobutanoate = L-ectoine + H2O
   note: Ectoine biosynthesis reaction step3, EctC; natural substrates
   ids: KEGG R06979; MetaCyc R103-RXN; BRENDA BR48699
Gene names in square brackets are Swiss-Prot proteins with that EC number.